Cell Cycle

Organism: Homo sapiens
Source: Reactome R-HSA-1640170; GO: cell cycle (GO:0007049)

Sub-pathways:
- Cell Cycle Checkpoints
- Cell Cycle, Mitotic
- Chromosome Maintenance
- Meiosis

The replication of the genome and the subsequent segregation of chromosomes into daughter cells are controlled by a series of events collectively known as the cell cycle. DNA replication is carried out during a discrete temporal period known as the S (synthesis)-phase, and chromosome segregation occurs during a massive reorganization to cellular architecture at mitosis. Two gap-phases separate these major cell cycle events: G1 between mitosis and S-phase, and G2 between S-phase and mitosis. In the development of the human body, cells can exit the cell cycle for a period and enter a quiescent state known as G0, or terminally differentiate into cells that will not divide again, but undergo morphological development to carry out the wide variety of specialized functions of individual tissues.
A family of protein serine/threonine kinases known as the cyclin-dependent kinases (CDKs) controls progression through the cell cycle. As the name suggests, the activity of the catalytic subunit is dependent on binding to a cyclin partner. The human genome encodes several cyclins and several CDKs, with their names largely derived from the order in which they were identified. The oscillation of cyclin abundance is one important mechanism by which these enzymes phosphorylate key substrates to promote events at the relevant time and place. Additional post-translational modifications and interactions with regulatory proteins ensure that CDK activity is precisely regulated, frequently confined to a narrow window of activity.
In addition, genome integrity in the cell cycle is maintained by the action of a number of signal transduction pathways, known as cell cycle checkpoints, which monitor the accuracy and completeness of DNA replication during S phase and the orderly chromosomal condensation, pairing and partition into daughter cells during mitosis.
Replication of telomeric DNA at the ends of human chromosomes and packaging of their centromeres into chromatin are two aspects of chromosome maintenance that are integral parts of the cell cycle.
Meiosis is the specialized form of cell division that generates haploid gametes from diploid germ cells, associated with recombination (exchange of genetic material between chromosomal homologs).

Members (sub-pathways included) (658): AAAS, ABL1, ABRAXAS1, ACD, ACTR1A, ADRM1, AHCTF1, AJUBA, AKAP9, AKT1, AKT2, AKT3, ALMS1, ANAPC1, ANAPC10, ANAPC11, ANAPC15, ANAPC16, ANAPC2, ANAPC4, ANAPC5, ANAPC7, ANKLE2, ANKRD28, ARPP19, ATM, ATR, ATRIP, ATRX, AURKA, AURKB, B9D2, BABAM1, BABAM2, BANF1, BARD1, BIRC5, BLM, BLZF1, BORA, BRCA1, BRCA2, BRCC3, BRIP1, BTRC, BUB1, BUB1B, BUB3, CABLES1, CC2D1B, CCNA1, CCNA2, CCNB1, CCNB2, CCND1, CCND2, CCND3, CCNE1, CCNE2, CCNH, CCP110, CDC14A, CDC16, CDC20, CDC23, CDC25A, CDC25B, CDC25C, CDC26, CDC27, CDC45, CDC6, CDC7, CDCA5, CDCA8, CDK1, CDK11A, CDK11B, CDK2, CDK4, CDK5RAP2, CDK6, CDK7, CDKN1A, CDKN1B, CDKN1C, CDKN2A, CDKN2B, CDKN2C, CDKN2D, CDT1, CENPA, CENPC, CENPE, CENPF, CENPH, CENPI, CENPK, CENPL, CENPM, CENPN, CENPO, CENPP, CENPQ, CENPS, CENPT, CENPU, CENPW, CENPX, CEP131, CEP135, CEP152, CEP164, CEP192, CEP250, CEP290, CEP41, CEP43, CEP57, CEP63, CEP70, CEP72, CEP76, CEP78, CETN2, CHEK1, CHEK2, CHMP2A, CHMP2B, CHMP3, CHMP4A, CHMP4B, CHMP4C, CHMP6, CHMP7, CHTF18, CHTF8, CKAP5, CKS1B, CLASP1, CLASP2, CLIP1, CLSPN, CNEP1R1, CNTRL, COP1, CPAP, CSNK1A1, CSNK1D, CSNK1E, CSNK2A1, CSNK2A2, CSNK2B, CTC1, CTDNEP1, CUL1, DAXX, DBF4, DCTN1, DCTN2, DCTN3, DHFR, DIDO1, DKC1, DMC1, DNA2, DSCC1, DSN1, DYNC1H1, DYNC1I1, DYNC1I2, DYNC1LI1, DYNC1LI2, DYNLL1, DYNLL2, DYRK1A, E2F1, E2F2, E2F3, E2F4, E2F5, E2F6, EMD, EML4, ENSA, EP300, ERCC6L, ESCO1, ESCO2, ESPL1, EXO1, FBXL18, FBXL7, FBXO5, FBXW11, FEN1, FIGNL1, FIRRM, FKBP6, FKBPL, FOXM1, FZR1, GAR1, GINS1, GINS2, GINS3, GINS4, GMNN, GOLGA2, GORASP1, GORASP2, GSK3B, GTSE1, H2AB1, H2AC14, H2AC18, H2AC20, H2AC4, H2AC6, H2AC7, H2AJ, H2AX, H2AZ2, H2BC1, H2BC11, H2BC12, H2BC12L, H2BC13, H2BC14, H2BC15, H2BC17, H2BC21, H2BC26, H2BC3, H2BC4, H2BC5, H2BC9, H3-3A, H3-4, H3C1, H3C15, H4C1, HAUS1, HAUS2, HAUS3, HAUS4, HAUS5, HAUS6, HAUS7, HAUS8, HDAC1, HDAC8, HERC2, HJURP, HMMR, HSP90AA1, HSP90AB1, HSPA2, HUS1, INCENP, IST1, ITGB3BP, JAK2, KAT5, KIF18A, KIF20A, KIF23, KIF2A, KIF2B, KIF2C, KMT5A, KNL1, KNTC1, KPNB1, LBR, LCMT1, LEMD2, LEMD3, LIG1, LIN37, LIN52, LIN54, LIN9, LMNA, LMNB1, LPIN1, LPIN2, LPIN3, LYN, MAD1L1, MAD2L1, MAPK1, MAPK11, MAPK14, MAPK3, MAPRE1, MASTL, MAU2, MAX, MCM10, MCM2, MCM3, MCM4, MCM5, MCM6, MCM7, MCM8, MCPH1, MDC1, MDM2, MDM4, MIS12, MIS18A, MIS18BP1, MLH1, MLH3, MNAT1, MND1, MRE11, MSH4, MSH5, MYBL2, MYC, MZT1, MZT2A, MZT2B, NBN, NCAPD2, NCAPD3, NCAPG, NCAPG2, NCAPH, NCAPH2, NDC1, NDC80, NDE1, NDEL1, NEDD1, NEK11, NEK2, NEK6, NEK7, NEK9, NHP2, NINL, NIPBL, NME7, NOP10, NPM1, NSD2, NSL1, NUDC, NUF2, NUMA1, NUP107, NUP133, NUP153, NUP155, NUP160, NUP188, NUP205, NUP210, NUP214, NUP35, NUP37, NUP42, NUP43, NUP50, NUP54, NUP58, NUP62, NUP85, NUP88, NUP93, NUP98, OBI1, ODF2, OFD1, OIP5, OPTN, ORC1, ORC2, ORC3, ORC4, ORC5, ORC6, PAFAH1B1, PCBP4, PCM1, PCNA, PCNT, PDS5A, PDS5B, PHF20, PHF8, PHLDA1, PIAS4, PIF1, PKMYT1, PLK1, PLK3, PLK4, PMF1, POLA1, POLA2, POLD1, POLD2, POLD3, POLD4, POLE, POLE2, POLE3, POLE4, POLR2A, POLR2B, POLR2C, POLR2D, POLR2E, POLR2F, POLR2G, POLR2H, POLR2I, POLR2J, POLR2K, POLR2L, POM121, POM121C, POT1, PPME1, PPP1CB, PPP1CC, PPP1R12A, PPP1R12B, PPP2CA, PPP2CB, PPP2R1A, PPP2R1B, PPP2R2A, PPP2R2D, PPP2R3B, PPP2R5A, PPP2R5B, PPP2R5C, PPP2R5D, PPP2R5E, PPP6C, PPP6R3, PRDM9, PRIM1, PRIM2, PRKACA, PRKAR2B, PRKCA, PRKCB, PSMA1, PSMA2, PSMA3, PSMA4, PSMA5, PSMA6, PSMA7, PSMB1, PSMB2, PSMB3, PSMB4, PSMB5, PSMB6, PSMB7, PSMC1, PSMC2, PSMC3, PSMC3IP, PSMC4, PSMC5, PSMC6, PSMD1, PSMD11, PSMD12, PSMD13, PSMD14, PSMD2, PSMD3, PSMD6, PSMD7, PSMD8, PTK6, PTTG1, RAB1A, RAB1B, RAB2A, RAB8A, RAD1, RAD17, RAD21, RAD50, RAD51, RAD51C, RAD9A, RAD9B, RAE1, RAN, RANBP2, RANGAP1, RB1, RBBP4, RBBP7, RBBP8, RBL1, RBL2, RBX1, RCC1, RCC2, REC8, RFC1, RFC2, RFC3, RFC4, RFC5, RHNO1, RMI1, RMI2, RNF168, RNF8, RPA1, RPA2, RPA3, RPA4, RPS27, RPS27A, RRM2, RSF1, RTEL1, RUVBL1, RUVBL2, SDCCAG8, SEC13, SEH1L, SEM1, SET, SFI1, SFN, SGO1, SGO2, SHQ1, SIRT2, SKA1, SKA2, SKP1, SKP2, SMARCA5, SMC1A, SMC1B, SMC2, SMC3, SMC4, SPAST, SPC24, SPC25, SPDL1, SPO11, SRC, SSNA1, STAG1, STAG2, STAG3, STN1, SUMO1, SUN1, SUN2, SYCE1, SYCE2, SYCE3, SYCP1, SYCP2, SYCP3, SYNE1, SYNE2, TAOK1, TEN1, TERC, TERF1, TERF2, TERF2IP, TERT, TEX12, TEX15, TFDP1, TFDP2, TICRR, TINF2, TK1, TMPO, TNPO1, TOP2A, TOP3A, TOPBP1, TP53, TP53BP1, TPR, TPX2, TUBA1A, TUBA1B, TUBA1C, TUBA3C, TUBA3D, TUBA3E, TUBA4A, TUBA4B, TUBA8, TUBAL3, TUBB, TUBB1, TUBB2A, TUBB2B, TUBB3, TUBB4A, TUBB4B, TUBB6, TUBB8, TUBB8B, TUBG1, TUBG2, TUBGCP2, TUBGCP3, TUBGCP4, TUBGCP5, TUBGCP6, TYMS, UBA52, UBB, UBC, UBE2C, UBE2D1, UBE2E1, UBE2I, UBE2N, UBE2S, UBE2V2, UIMC1, USO1, VPS4A, VRK1, VRK2, WAPL, WEE1, WRAP53, WRN, XPO1, YWHAB, YWHAE, YWHAG, YWHAH, YWHAQ, YWHAZ, ZNF385A, ZW10, ZWILCH, ZWINT